Organism: Mus musculus
Source: PhosphoSitePlus regulatory sites

Modified sites with a known effect (2):
- S350 phosphorylation: LIDASRVsETEYSAL | function: protein degradation | process: endocytosis, induced | note: promotes endocytosis and scavenging of CXCL12 and induced degradation of CXCR4 | PMID 30726732
- T352 phosphorylation: DASRVSEtEYSALEQ | function: protein degradation | process: endocytosis, induced | note: promotes endocytosis and scavenging of CXCL12 and induced degradation of CXCR4 | PMID 30726732

Protein: Ackr3 (atypical chemokine receptor 3)
Protein type: GPCR, family 1; Membrane protein, integral; Membrane protein, multi-pass; Receptor, GPCR
UniProt: P56485
